Haecon_GEMv05: Glycosphingolipid metabolism
Organism: Haemonchus contortus
16 reactions and 35 genes.

1. D-Glucosyl-N-acylsphingosine glucohydrolase (MAR00787), EC 3.2.1.45
   glucosylceramide pool + H2O => ceramide pool + glucose  (lysosome)
   Genes: V3C99_007956 or V3C99_009070

2. Sulfatide sulfohydrolase (MAR00790), EC 3.1.6.8
   H2O + sulfatide => D-galactosyl-N-acylsphingosine + H+ + sulfate  (lysosome)
   Genes: V3C99_011419 or V3C99_014604 or V3C99_014609

3. Sphingomyelin cholinephosphohydrolase (MAR00797), EC 3.1.4.12
   H2O + SM pool => ceramide pool + H+ + phosphocholine  (lysosome)
   Genes: V3C99_004740 or V3C99_004774 or V3C99_007158 or V3C99_007502 or V3C99_009936 or V3C99_009939

4. MAR00808, EC 3.2.1.52
   globoside + H2O => globotriaosylceramide + N-acetylgalactosamine  (lysosome)
   Genes: V3C99_014236 or V3C99_014237

5. MAR00804, EC 3.2.1.52
   globotriaosylceramide + H2O => galactose + LacCer pool  (lysosome)
   Genes: V3C99_014236 or V3C99_014237

6. MAR00832, EC 3.2.1.23
   GM1 + H2O => galactose + GM2  (lysosome)
   Genes: V3C99_008085 and V3C99_017083

7. MAR00836, EC 3.2.1.52
   GM2A-GM2 + H2O => GM2A + GM3 + N-acetylgalactosamine  (lysosome)
   Genes: V3C99_014236 or V3C99_014237

8. MAR00826, EC 3.2.1.18
   GM3 + H2O => LacCer pool + N-acetylneuraminate  (lysosome)
   Genes: ENSG00000115488 or ENSG00000162139 or ENSG00000204099 or ENSG00000204386

9. UDP-alpha-D-galactose:N-acylsphingosine D-galactosyltransferase (MAR00919), EC 2.4.1.45
   ceramide pool + UDP-galactose => D-galactosyl-N-acylsphingosine + H+ + UDP  (cytosol)
   Genes: V3C99_007540
   Evidence: PMID 9125199, 423891

10. MAR00924, EC 2.4.1.-
   D-galactosyl-N-acylsphingosine + UDP-galactose => digalactosylceramide + H+ + UDP  (cytosol)
   Genes: V3C99_000313 or V3C99_001174 or V3C99_001596 or V3C99_002188 or V3C99_005916 or V3C99_006128 or V3C99_006206 or V3C99_011275 or V3C99_014280 or V3C99_014509 or V3C99_014928 or V3C99_016014 or V3C99_016015 or V3C99_016414 or V3C99_019188
   Evidence: PMID 7930586

11. UDP-alpha-D-galactose:N-acylsphingosine D-galactosyltransferase (MAR00920), EC 2.4.1.45
   ceramide pool + UDP-galactose => D-galactosyl-N-acylsphingosine + H+ + UDP  (Golgi apparatus)
   Genes: V3C99_007540
   Evidence: PMID 9125199, 423891

12. MAR00925, EC 2.4.1.-
   D-galactosyl-N-acylsphingosine + UDP-galactose => digalactosylceramide + H+ + UDP  (Golgi apparatus)
   Genes: V3C99_000313 or V3C99_001174 or V3C99_001596 or V3C99_002188 or V3C99_005916 or V3C99_006128 or V3C99_006206 or V3C99_011275 or V3C99_014280 or V3C99_014509 or V3C99_014928 or V3C99_016014 or V3C99_016015 or V3C99_016414 or V3C99_019188
   Evidence: PMID 7930586

13. UDP-alpha-D-galactose:N-acylsphingosine D-galactosyltransferase (MAR00921), EC 2.4.1.45
   ceramide pool + UDP-galactose => D-galactosyl-N-acylsphingosine + H+ + UDP  (endoplasmic reticulum)
   Genes: V3C99_007540
   Evidence: PMID 9125199, 423891

14. UDP-alpha-D-galactose:beta-D-glucosyl-(1<->1)-ceramide 4-beta-D-galactosyltransferase (MAR00926), EC 2.4.1.-
   glucosylceramide pool + UDP-galactose => H+ + LacCer pool + UDP  (cytosol)
   Genes: V3C99_000313 or V3C99_001174 or V3C99_001596 or V3C99_002188 or V3C99_005916 or V3C99_006128 or V3C99_006206 or V3C99_011275 or V3C99_014280 or V3C99_014509 or V3C99_014928 or V3C99_016014 or V3C99_016015 or V3C99_016414 or V3C99_019188
   Evidence: PMID 11172001

15. N-Acylsphingosine Galactosyltransferase (MAR03248), EC 2.4.1.47
   UDP-galactose + ceramide pool => H+ + UDP + D-galactosyl-N-acylsphingosine  (extracellular)
   Evidence: PMID 423891, 9125199

16. N-Acylsphingosine Galactosyltransferase (MAR03249), EC 2.4.1.47
   UDP-galactose + ceramide pool => H+ + UDP + D-galactosyl-N-acylsphingosine  (nucleus)
   Evidence: PMID 423891, 9125199

Genes: V3C99_007956, V3C99_009070, V3C99_011419, V3C99_014604, V3C99_014609, V3C99_004740, V3C99_004774, V3C99_007158, V3C99_007502, V3C99_009936, V3C99_009939, V3C99_014236, V3C99_014237, V3C99_008085, V3C99_017083, V3C99_007540, V3C99_000313, V3C99_001174, V3C99_001596, V3C99_002188, V3C99_005916, V3C99_006128, V3C99_006206, V3C99_011275, V3C99_014280, V3C99_014509, V3C99_014928, V3C99_016014, V3C99_016015, V3C99_016414, V3C99_019188, ENSG00000115488, ENSG00000162139, ENSG00000204099, ENSG00000204386